# 5β-cholestane-3α,7α,12α-triol
Type: metabolite

Targets:
1. Pregnane X receptor [NR1I2] (agonist; pEC50 5.3; human; PMID 12509506)
2. Pregnane X receptor [Nr1i2] (agonist; pEC50 5.5; mouse; PMID 12569201)